RPS28P7 (Homo sapiens): relations recorded in Comparative Toxicogenomics Database
Gene-to-gene relations here were derived automatically, often by joining two papers through a shared chemical. They need not mean that one gene acts on the other.

RPS28P7 has its expression controlled by NAT10 [PMID 35877022].
RPS28P7 is affected by chloropicrin [PMID 26352163].